Organism: Homo sapiens
Source: Surfaceome, subclasses

Members (3):
1. SYNPR, SYP, SYPL1

Category: Other;Synaptophysin